Phenobarbital
Oncorhynchus mykiss, Comparative Toxicogenomics Database, MeSH D010634

Phenobarbital affects the localization of protein:
- AHR (PMID 8663422)

Phenobarbital results in increased expression of mRNA:
- CYP1A1 (PMID 8663422)

Phenobarbital results in increased expression of protein:
- CYP1A1 (PMID 8663422)

Interactions in context:
- Cycloheximide promotes the reaction [Phenobarbital results in increased expression of CYP1A1 mRNA] (PMID 8663422)
- Dactinomycin inhibits the reaction [Phenobarbital results in increased expression of CYP1A1 mRNA] (PMID 8663422)
